Reaction: (24S)-hydroxycholesterol + [Reduced NADPH---hemoprotein reductase] + O2 = (24S)-7alpha-dihydroxycholesterol + [Oxidized NADPH---hemoprotein reductase] + H2O
Not balanced or not checked.
Compounds:
- (24S)-hydroxycholesterol (MNXM1103818; chebi:34310), C27H46O2, charge 0, SMILES CC(C)[C@@H](O)CC[C@@H](C)[C@H]1CC[C@H]2[C@@H]3CC=C4C[C@@H](O)CC[C@]4(C)[C@H]3CC[C@]12C
- [Reduced NADPH---hemoprotein reductase] (MNXM728239; keggC:C03024)
- O2 (MNXM735438; chebi:15379), O2, charge 0, SMILES O=O
- (24S)-7alpha-dihydroxycholesterol (MNXM1104855; chebi:37640), C27H46O3, charge 0, SMILES CC(C)[C@@H](O)CC[C@@H](C)[C@H]1CC[C@H]2[C@@H]3[C@H](O)C=C4C[C@@H](O)CC[C@]4(C)[C@H]3CC[C@]12C
- [Oxidized NADPH---hemoprotein reductase] (MNXM729103; keggC:C03161)
- H2O (WATER; mnx:WATER), H2O, charge 0, SMILES [H]O[H]

The same reaction in each source database:
- KEGG: Cerebrosterol + [Reduced NADPH---hemoprotein reductase] + Oxygen <=> (24S)-Cholest-5-ene-3beta,7alpha,24-triol + [Oxidized NADPH---hemoprotein reductase] + H2O

Names: (24S)-cholest-5-ene-3beta,24-diol,NADPH-hemoprotein reductase:oxygen oxidoreductase (7alpha-hydroxylating); 24-hydroxycholesterol 7alpha-hydroxylase
EC numbers: 1.14.14.26 (24-hydroxycholesterol 7alpha-hydroxylase)
Source identifiers: KEGG R07208
MetaNetX MNXR145866
